STAT5B mutation
KEGG variant 6777v1, Homo sapiens
Type: Loss of function
Gene: STAT5B  signal transducer and activator of transcription 5B

## Variations
* mutations; OmimVar: 604260

## Networks
* JAK-STAT signaling (nt06518)

## Diseases
* Growth hormone insensitivity with immunodeficiency (H00931)

## References
* Luo Y et al. JAK-STAT signaling in human disease: From genetic syndromes to clinical inhibition. J Allergy Clin Immunol 148:911-925 (2021) PMID:34625141
